MNXR200338: reaction in the MetaNetX namespace

Reaction: malonyl-CoA + 3-methylbutanoyl-CoA + H(+) = CO2 + 5-methyl-3-oxohexanoyl-CoA + CoA
Mass and charge balanced.
Compounds:
- malonyl-CoA (MNXM1106093; chebi:57384), C24H33N7O19P3S, charge -5, SMILES CC(C)(COP(=O)([O-])OP(=O)([O-])OC[C@H]1O[C@@H](N2C=NC3=C2N=CN=C3N)[C@H](O)[C@@H]1OP(=O)([O-])[O-])[C@@H](O)C(=O)NCCC(=O)NCCSC(=O)CC(=O)[O-]
- 3-methylbutanoyl-CoA (MNXM1363975; chebi:57345), C26H40N7O17P3S, charge -4, SMILES CC(C)CC(=O)SCCNC(=O)CCNC(=O)[C@H](O)C(C)(C)COP(=O)([O-])OP(=O)([O-])OC[C@H]1O[C@@H](N2C=NC3=C2N=CN=C3N)[C@H](O)[C@@H]1OP(=O)([O-])[O-]
- H(+) (MNXM1; mnx:PROTON), H, charge 1, SMILES [H+]
- CO2 (MNXM13; chebi:16526), CO2, charge 0, SMILES O=C=O
- 5-methyl-3-oxohexanoyl-CoA (MNXM1560048; metacycM:CPD-26442), C28H42N7O18P3S, charge -4, SMILES CC(C)CC(=O)CC(=O)SCCNC(=O)CCNC(=O)[C@H](O)C(C)(C)COP(=O)([O-])OP(=O)([O-])OC[C@H]1O[C@@H](N2C=NC3=C2N=CN=C3N)[C@H](O)[C@@H]1OP(=O)([O-])[O-]
- CoA (MNXM727276; chebi:57287), C21H32N7O16P3S, charge -4, SMILES CC(C)(COP(=O)([O-])OP(=O)([O-])OC[C@H]1O[C@@H](N2C=NC3=C2N=CN=C3N)[C@H](O)[C@@H]1OP(=O)([O-])[O-])[C@@H](O)C(=O)NCCC(=O)NCCS

The same reaction in each source database:
- MetaCyc RXN-23866: 3-methylbutanoyl-CoA + malonyl-CoA + H+ => 5-methyl-3-oxohexanoyl-CoA + coenzyme A + CO2
